spermine monoaldehyde = acrolein + spermidine
Rhea reaction RHEA:69152

Left side:
- spermine monoaldehyde [spermine monoaldehyde(+3)]: CHEBI:180903; formula C10H26N3O, charge 3; SMILES [NH3+]CCC[NH2+]CCCC[NH2+]CCC=O
Right side:
- acrolein: CHEBI:15368; formula C3H4O, charge 0; SMILES C=CC=O
- spermidine [spermidine(3+)]: CHEBI:57834; formula C7H22N3, charge 3; SMILES [NH3+]CCCC[NH2+]CCC[NH3+]
Reaction SMILES (left to right): [NH3+]CCC[NH2+]CCCC[NH2+]CCC=O>>[H]C(=C)C([H])=O.[NH3+]CCCC[NH2+]CCC[NH3+]
Status: approved, chemically balanced.
Comment: This reaction can occur spontaneously (beta-elimination).

Literature: PMID:2071588
